SynGO synapse annotation of Coro1a
Organism: Mus musculus
Type: Gene Ontology causal activity model
Rationale: Fig.2: "Coronin 1 distribution and localization in excitatory and inhibitory neurons" - Literal: "Coronin 1 was highly enriched in synapses, as judged by the extensive colocalization with synapsin 1 (Figure 2G) [36]. Together, these results suggest that coronin 1 is enriched at excitatory synapses." 15/01/2018 Pim - Coronin-1A gene not mentioned in the paper (referred to as 'Coronin-1') but can be derived from the genomic localization of the gene (chromosome 16) mentioned in the paper.. Experimental description: - Dissociated neurons Fig.2: "Hippocampal neurons isolated from wild-type mice were labeled using anti-synapsin 1 and anti-coronin 1 antibodies, followed by Alex Fluor 488 or 568 labeled secondary antibodies, respectively. Scale bar, 10 um."

Annotated activities:
1. activity of Coro1a [cell-based assay, confocal microscopy, immunodetection assay: PMID 24667537]
   occurs in: synapse (part of glutamatergic synapse (part of hippocampal formation)) [PMID 24667537]

Gene products: Coro1a